# glucuronoarabinoxylan endo-1,4-beta-xylanase
EC 3.2.1.136
Class: Hydrolases > Glycosylases > Glycosidases, i.e. enzymes that hydrolyse O- and S-glycosyl compounds
Systematic name: glucuronoarabinoxylan 4-beta-D-xylanohydrolase
Also called: feraxan endoxylanase; feraxanase; endoarabinoxylanase; glucuronoxylan xylohydrolase; glucuronoxylanase; glucuronoxylan xylanohydrolase; glucuronoarabinoxylan 1,4-beta-D-xylanohydrolase

## Reaction
  Endohydrolysis of (1->4)-beta-D-xylosyl links in some glucuronoarabinoxylans

## Comment
  High activity towards feruloylated arabinoxylans from cereal plant cell walls.

## Orthologs
  glucuronoarabinoxylan endo-1,4-beta-xylanase (xynC, K15924)

## History
  EC 3.2.1.136 created 1992

## References
  Nishitani K and Nevins DJ. Enzymic Analysis of Feruloylated Arabinoxylans (Feraxan) Derived from Zea mays Cell Walls I : Purification of Novel Enzymes Capable of Dissociating Feraxan Fragments from Zea mays Coleoptile Cell Wall. Plant Physiol 87:883-890 (1988) PMID:16666240
